SACE_6121 regulon
Saccharomonospora viridis DSM 43017, RegPrecise 3

Biological process: Multidrug efflux
Regulator family: GntR/Others
Regulator locus tag: Svir_03590
Regulog: SACE_6121 - Frankineae/Propionibacterineae/Pseudonocardiaceae
Regulator type: Transcription factor
Size: 2 genes in 1 operons
Method: comparative genomics reconstruction; positions are relative to the first gene's start codon

Regulated operons:
- SACE_6121-SCO3813. Site: TTGTTCTAGTAGAATTAGAACAA at -22 (score 5.9). Genes: SACE_6121 (Svir_03590): Transcriptional regulator, GntR family; SCO3813 (Svir_03580): putative membrane protein.
